# Adhesion by Fibronectin
Organism: Homo sapiens
Source: CellPhoneDB v5

Ligand -> receptor pairs (+ joins subunits):
- FN1 -> ITGB1+ITGA10 (adhesion-adhesion)
- FN1 -> ITGB1+ITGA11 (adhesion-adhesion)
- FN1 -> ITGA2B+ITGB3 (adhesion-adhesion)
- FN1 -> ITGB1+ITGA2 (adhesion-adhesion)
- FN1 -> ITGB1+ITGA3 (adhesion-adhesion)
- FN1 -> ITGB1+ITGA4 (adhesion-adhesion)
- FN1 -> ITGB7+ITGA4 (adhesion-adhesion)
- FN1 -> ITGB1+ITGA5 (adhesion-adhesion)
- FN1 -> ITGB1+ITGA8 (adhesion-adhesion)
- FN1 -> ITGB1+ITGAV (adhesion-adhesion)
- FN1 -> ITGAV+ITGB3 (adhesion-adhesion)
- FN1 -> ITGB5+ITGAV (adhesion-adhesion)

Ligand-side genes: FN1 (Fibronectin)
Receptor genes: ITGA10 (Integrin alpha-10); ITGA11 (Integrin alpha-11); ITGA2 (Integrin alpha-2); ITGA2B (Integrin alpha-IIb); ITGA3 (Integrin alpha-3); ITGA4 (Integrin alpha-4); ITGA5 (Integrin alpha-5); ITGA8 (Integrin alpha-8); ITGAV (Integrin alpha-V); ITGB1 (Integrin beta-1); ITGB3 (Integrin beta-3); ITGB5 (Integrin beta-5); ITGB7 (Integrin beta-7)